Target: LIPT1
Organism: Homo sapiens
Identifier: Q9Y234
Protein name: Lipoyl amidotransferase LIPT1, mitochondrial

Regulation collected from pathway and interaction resources:
1. Binding partners, no direction known: PRKCA [HINT, IntAct; PMID 33961781, 32814053]; TPI1 [HPRD, SPIKE; PMID 16169070]

Intercellular roles and location: intracellular